Relations of Homo sapiens BTLA in Comparative Toxicogenomics Database, through Pathway Commons
Pathway Commons computed the links between genes from records about chemicals. Many just mean that two genes share a chemical or a treatment in the cited papers.

BTLA is affected by CGP 52608 [PMID 28238834]; Licochalcone B [PMID 33647349]; atrazine [PMID 22378314]; benzo[a]pyrene [PMID 27901495]; bisphenol A [PMID 31601247]; fulvestrant [PMID 31601247].
BTLA is in a complex with RORA.